Source: MetaCyc pathway diagram

Processes:
1. (+)-dihydrokaempferol + O2 + NADPH => H2O + NADP+ + (+)-taxifolin
   catalysed by: flavonoid 3',5'-hydroxylase; flavonoid 3'-hydroxylase; TT7
2. (+)-taxifolin + H+ + O2 + NADPH => (+)-dihydromyricetin + NADP+ + H2O
   catalysed by: flavonoid 3',5'-hydroxylase
3. H+ + (+)-dihydrokaempferol + 2 O2 + 2 NADPH => 2 H2O + (+)-dihydromyricetin + 2 NADP+
   catalysed by: flavonoid 3',5'-hydroxylase (inhibited by kaempferol, quercetin)
4. O2 + 2-oxoglutarate + (+)-dihydromyricetin => CO2 + myricetin + H2O + succinate
5. O2 + 2-oxoglutarate + (+)-taxifolin => CO2 + quercetin + succinate + H2O
   catalysed by: FLS; flavonol synthase; flavonol synthase/flavanone 3-dioxygenase; anthocyanidin synthase/flavonol synthase
6. (+)-dihydrokaempferol + 2-oxoglutarate + O2 => H+ + H2O + succinate + kaempferol + CO2
   catalysed by: flavonol synthase/flavanone 3-dioxygenase; flavonol synthase; flavonol synthase/flavanone 3-dioxygenase (needs or is activated by salicylate, sucrose, 2-chloroethylphosphonate, 2-cis-abscisate); FLS
7. O2 + kaempferol + H+ + NADPH => H2O + quercetin + NADP+
   catalysed by: flavonoid 3'-monooxygenase

This is the pathway flavonol biosynthesis

Identifier: PWY-3101
